RRT8 (SGD:S000005408)
Organism: Saccharomyces cerevisiae S288C
Type: Gene Ontology causal activity model

Annotated activities:
- RRT8 acts in ascospore wall assembly [mutant phenotype: PMID 23966878]
- RRT8 has no recorded molecular function [no data found: GO_REF:0000015]
Other statements:
- RRT8 (located in ascospore wall) [direct assay: PMID 23966878]
- RRT8 (located in lipid droplet) [high throughput direct assay: PMID 14562095]
- RRT8 (located in prospore membrane) [direct assay: PMID 23966878]